Automatic matches of the figure's words to Homo sapiens gene names (unchecked): CASP8, CASP4, CASP10, LARGE1, CASP3, CASP9, CASP6, CASP7, PIDD1, CASP12, CASP14, CASP2, CASP5, CRADD, CASP1

Caption: The caspases can be divided into two groups: the initiator caspases (caspase-1, -2, -4, -5, -8, -9, -10, and -12) and the executioner caspases (caspase-3, -6, and -7). The executioner caspases are present in the cell as preformed dimers and are activated by cleavage between the large and small subunit . When activated, they cleave numerous structural and regulatory proteins resulting in apoptosis . The initiator caspases are the first caspases to be activated in a pathway and generally trigger the activation of executioner caspases. In contrast to executioner caspases, initiator caspases are activated by dimerization . This dimerization is facilitated by recruitment of inactive monomers to specific large molecular weight complexes known as activation platforms. Assembly of activation platforms is governed by a series of specific protein:protein interactions. These are mediated by conserved protein interaction motifs present in the proform of the initiator caspase and include the death domain (DD), death effector domain (DED) and caspase recruitment domain (CARD) (). Activation platforms generally include a receptor protein and an adaptor protein. The receptor is usually activated upon binding of a ligand, inducing a conformational change that allows for the oligomerization of numerous molecules. The receptor then either recruits the caspase directly or adaptor molecules that in turn bring the caspase to the complex. Thus, numerous caspase molecules come into close proximity permitting dimerization. This is known as the induced proximity model . Once dimerized, the caspase undergoes autoprocessing, which serves to stabilize the active enzyme . For example, assembly of the Apaf1 apoptosome is triggered by cytochrome c following its release from the mitochondria in a process called mitochondrial outer membrane permeabilization (MOMP). Apaf1 in turn recruits caspase-9 through an interaction that is mediated by a CARD present in both proteins . Similar protein interactions result in the assembly of the CD95 death inducing signaling complex (DISC) that leads to caspase-8 activation; the PIDDosome, which can activate caspase-2; and various inflammasome complexes that initiate caspase-1 activation . Thus, initiator caspases are recruited to specific activation platforms by a common mechanism resulting in induced proximity and dimerization, without which activation will not occur.
Paper: Lighting Up the Pathways to Caspase Activation Using Bimolecular Fluorescence Complementation. Chloé I Charendoff, et al. J Vis Exp. 2018;(133):57316. PMC5931437
Pathway figure: Lighting Up the Pathways to Caspase Activation Using Bimolecular Fluorescence Complementation
